Type: chemical
Organism: Homo sapiens

Targets:
1. [this chemical] down-regulates PARP1 by chemical inhibition. Other
2. [this chemical] down-regulates PARP2 by chemical inhibition. Other

Regulator: 1038915-60-4
Identifier: CID:24958200